Possible Homo sapiens genes, matched automatically to the figure's text: WNT3, WNT5A, DVL3, GSK3A, DVL1, DVL2, PRKCA, SOX9, GSK3B, CTNNBIP1, WNT2, WNT11, WNT2B, WNT9A, WNT9B, WNT10A, WNT5B, WNT6, WNT7A, WNT7B, WNT8A, WNT4, WNT1, WNT10B, AXIN1, AXIN2, CTNNB1, WNT8B, WNT3A, WNT16

Caption: MiniSOX9 has an oncogenic behavior in CRC. (a) In normal conditions canonical Wnt/β-catenin pathway triggers SOX9 expression resulting in regulation of differentiation and homeostasis in intestinal epithelium. (b) Truncated version of SOX9, MiniSOX9, accumulates in the nucleus to inhibit SOX9 DNA-binding-dependent transcriptional activity and PKC-alpha expression.
Paper: SOX9 Stem-Cell Factor: Clinical and Functional Relevance in Cancer. Maribel Aguilar-Medina, et al. J Oncol. 2019;2019:6754040. PMC6463569, F1
Pathway figure: MiniSOX9 has an oncogenic behavior in CRC
